ATG12: pathway-derived functional interactions
Reactome functional interaction network. Organism: Homo sapiens.

- ATG12 acts on [catalysis] ATG3.
- ATG12 is functionally linked, without direction, to [same complex, shared input] ATG10, ATG16L1, ATG5, ATG7, FUNDC1, IFIH1, MAP1LC3A, MAP1LC3B, MFN1, MFN2, MTERF3, RIGI, RNF135, SQSTM1, TOMM20, TRIM25, TRIM4, VDAC1, VDAC2, WIPI2.
- ATG12 is functionally linked, without direction, to [same complex] MAVS.
- ATG12 is inhibited by (-) [inhibition, same complex, shared input] ATG16L2.